Organism: Homo sapiens

Complexes listed under this subunit:
- Factor VIIIa-IXa: F8, [this subunit] [SIGNOR]
- [this subunit], GGCX [PDB; PDB:9bvk, PDB:9bvr]
- Coagulation factor IXa complex: [this subunit] x2 [ComplexPortal, PDB; PMID 6425296, 2248955, 7606779, 4276457, 26707513, 12524220, 15096637, 14755292, 2040636, 2592373, 8632006, 8161529, 31672340; PDB:2wpk, PDB:7ahv, PDB:5jba, PDB:6mv4, PDB:5jbb, PDB:1edm, PDB:8ol9, PDB:6x5p]

Subunit: F9